Protein: PSMD2 (proteasome 26S subunit ubiquitin receptor, non-ATPase 2)
Species: Homo sapiens
Database: PhosphoSitePlus regulatory sites
Protein type: Cell cycle regulation; Proteasome complex
UniProt: Q13200

Modified sites with a known effect (1):
- S361 phosphorylation: ENNRFGGsGSQVDSA | function: activity, induced; molecular association, regulation | process: cell growth, induced | protein binding: RPT2 (induced) | note: regulates 26S proteosome activity and function | PMID 31843888
